RHEA:24496: deacetylvindoline O-acetyltransferase

Enzyme classification: EC 2.3.1.107, deacetylvindoline O-acetyltransferase
Equation: 4-O-deacetylvindoline + acetyl-CoA = vindoline + CoA
Left side:
- 4-O-deacetylvindoline [17-O-deacetylvindolinium]: CHEBI:58461; formula C23H31N2O5, charge 1; SMILES CC[C@]12C=CC[NH+]3CC[C@@]4(c5ccc(OC)cc5N(C)[C@H]4[C@@](O)(C(=O)OC)[C@@H]1O)[C@@H]32
- acetyl-CoA [acetyl-CoA(4−)]: CHEBI:57288; formula C23H34N7O17P3S, charge -4; SMILES CC(=O)SCCNC(=O)CCNC(=O)[C@H](O)C(C)(C)COP(=O)([O-])OP(=O)([O-])OC[C@H]1O[C@@H](n2cnc3c(N)ncnc32)[C@H](O)[C@@H]1OP(=O)([O-])[O-]
Right side:
- vindoline [vindolinium(1+)]: CHEBI:57753; formula C25H33N2O6, charge 1; SMILES CC[C@]12C=CC[NH+]3CC[C@@]4(c5ccc(OC)cc5N(C)[C@H]4[C@@](O)(C(=O)OC)[C@@H]1OC(C)=O)[C@@H]32
- CoA [coenzyme A(4−)]: CHEBI:57287; formula C21H32N7O16P3S, charge -4; SMILES CC(C)(COP(=O)([O-])OP(=O)([O-])OC[C@H]1O[C@@H](n2cnc3c(N)ncnc32)[C@H](O)[C@@H]1OP(=O)([O-])[O-])[C@@H](O)C(=O)NCCC(=O)NCCS
Reaction SMILES (left to right): [H][C@@]12N(C)C3=C(C=CC(OC)=C3)[C@@]13CC[NH+]1CC=C[C@@](CC)([C@@H](O)[C@]2(O)C(=O)OC)[C@]13[H].CC(=O)SCCNC(=O)CCNC(=O)[C@H](O)C(C)(C)COP(=O)([O-])OP(=O)([O-])OC[C@H]1O[C@@H](N2C=NC3=C2N=CN=C3N)[C@H](O)[C@@H]1OP(=O)([O-])[O-]>>[H][C@@]12N(C)C3=C(C=CC(OC)=C3)[C@@]13CC[NH+]1CC=C[C@@](CC)([C@@H](OC(C)=O)[C@]2(O)C(=O)OC)[C@]13[H].CC(C)(COP(=O)([O-])OP(=O)([O-])OC[C@H]1O[C@@H](N2C=NC3=C2N=CN=C3N)[C@H](O)[C@@H]1OP(=O)([O-])[O-])[C@@H](O)C(=O)NCCC(=O)NCCS
Status: approved, chemically balanced.
Gene Ontology function: GO:0047162 17-O-deacetylvindoline O-acetyltransferase activity
Cross-references: MetaCyc 2.3.1.107-RXN; KEGG R03230

Enzymes curated in Swiss-Prot (1 proteins, 1 organisms):
- Catharanthus roseus (Madagascar periwinkle) (Vinca rosea): DAT, Deacetylvindoline O-acetyltransferase (Q9ZTK5; experimental; PMID:11154328, PMID:2350183)

Literature: PMID:11154328, PMID:24108213
